Microtubule-dependent trafficking of connexons from Golgi to the plasma membrane

Organism: Homo sapiens
Source: Reactome R-HSA-190840

Through videomicroscopy, a saltatory transport of connexon vesicles along curvilinear microtubules from the Golgi to the plasma membrane has been observed (Lauf et al., 2002). Such a transport system has been described for similar secretory vesicles (Toomre et al., 1999).
References, PMID: 9841901, 12149451

Parent pathway: Transport of connexons to the plasma membrane

Steps in order:

Step 1. Budding of connexon-containing transport vesicles from the Golgi
Inputs: Connexin 43 connexon [Golgi membrane]
Outputs: Connexin 43 connexon in Golgi transport vesicle [Golgi-associated vesicle membrane]
Connexon-containing transport vesicles have been shown to emanate from the Golgi and deliver connexons to the plasma membrane (Lauf et al., 2002).
Where:
  Connexin 43 connexon = complex of 6 GJA1
  Connexin 43 connexon in Golgi transport vesicle = complex of 6 GJA1
References, PMID: 12149451
Follows, from another pathway: Connexin oligomerization in Trans-Golgi Network (TGN) (in Oligomerization of connexins into connexons)
Next: step 2

Step 2. Association of Golgi transport vesicles with microtubules
Inputs: Connexin 43 connexon in Golgi transport vesicle [Golgi-associated vesicle membrane] + Microtubule [cytosol]
Outputs: connexons in Golgi transport vesicle docked to microtubules [Golgi-associated vesicle membrane]
One mechanism of transport of connexon-containing vesicles involves movement along microtubules (Segretain and Falk, 2004). Such a transport system has been described for similar secretory vesicles (Toomre et al., 1999). Direct microtubule-dependent transport of connexons to GJ-assembly sites has recently been reported as well (Shaw et al., 2007).
Where:
  Microtubule = complex of 13 Microtubule protofilament
  connexons in Golgi transport vesicle docked to microtubules = complex of Connexin 43 connexon in Golgi transport vesicle, Microtubule
References, PMID: 9841901, 17289573, 15033576, 12149451
Leads on, in another pathway, to: Docking of connexons into junctional, double-membrane spanning channels (in Gap junction assembly)

Participating genes (1): GJA1